Meiotic cohesin complex
Mus musculus, CORUM

Functions: meiosis I; meiosis II; chromosome organization; nucleus
Cell line: male gonad (testis)
Purification: coimmunoprecipitation
Reference: PMID 12759374

Subunits (4):
- Rec8 (REC8 meiotic recombination protein): Meiotic recombination protein REC8 homolog
- Smc1b (structural maintenance of chromosomes 1B): Structural maintenance of chromosomes protein 1B
- Smc3 (structural maintenance of chromosomes 3): Structural maintenance of chromosomes protein 3
- Sycp3 (synaptonemal complex protein 3): Synaptonemal complex protein 3
